Left side:
- 7,8-dihydroxyflavone [8-hydroxyflavone-7-olate]: CHEBI:192827; formula C15H9O4, charge -1; SMILES O=c1cc(-c2ccccc2)oc2c(O)c([O-])ccc12
- S-adenosyl-L-methionine [S-adenosyl-L-methionine zwitterion]: CHEBI:59789; formula C15H23N6O5S, charge 1; SMILES C[S+](CC[C@H]([NH3+])C(=O)[O-])C[C@H]1O[C@@H](n2cnc3c(N)ncnc32)[C@H](O)[C@@H]1O
Right side:
- 7-hydroxy-8-methoxyflavone [8-methoxyflavone-7-olate]: CHEBI:192828; formula C16H11O4, charge -1; SMILES COc1c([O-])ccc2c(=O)cc(-c3ccccc3)oc12
- S-adenosyl-L-homocysteine [S-adenosyl-L-homocysteine zwitterion]: CHEBI:57856; formula C14H20N6O5S, charge 0; SMILES Nc1ncnc2c1ncn2[C@@H]1O[C@H](CSCC[C@H]([NH3+])C(=O)[O-])[C@@H](O)[C@H]1O
- H(+) [hydron]: CHEBI:15378; formula H, charge 1; SMILES [H+]
Reaction SMILES (left to right): O=C1C=C(C2=CC=CC=C2)OC2=C(O)C([O-])=CC=C12.C[S+](CC[C@H]([NH3+])C(=O)[O-])C[C@H]1O[C@@H](N2C=NC3=C2N=CN=C3N)[C@H](O)[C@@H]1O>>COC1=C([O-])C=CC2=C1OC(C1=CC=CC=C1)=CC2=O.NC1=NC=NC2=C1N=CN2[C@@H]1O[C@H](CSCC[C@H]([NH3+])C(=O)[O-])[C@@H](O)[C@H]1O.[H+]
Status: approved, chemically balanced.

Enzymes curated in Swiss-Prot (1 proteins, 1 organisms):
- Ocimum basilicum (Sweet basil): F8OMT-1, Flavonoid 8-O-methyltransferase 1 (S5DWK8; physiological direction left-to-right; experimental; PMID:23747095)

Literature: PMID:23747095

These participants make up RHEA:73507: 7,8-dihydroxyflavone + S-adenosyl-L-methionine = 7-hydroxy-8-methoxyflavone + S-adenosyl-L-homocysteine + H(+)
Specific form of: an 8-hydroxyflavone + S-adenosyl-L-methionine = an 8-methoxyflavone + S-adenosyl-L-homocysteine + H(+) (RHEA:73495)
